A human signalling or metabolic network element (an asterisk marks a variant)

## Definition
APP* -> Abeta -> GRM5 -> GNAQ -> PLCB -> IP3 -> ITPR -> Ca2+ -- MCU -> Ca2+(mito) -- MPTP -> CYCS == APAF1 -> CASP9 -> CASP3

## Steps
Step 1: APP* leads to Abeta (Amyloid beta protein 42, Amyloid beta protein 40).
Step 2: Abeta activates GRM5.
Step 3: GRM5 activates GNAQ.
Step 4: GNAQ activates PLCB (PLCB1, PLCB2, PLCB3, PLCB4).
Step 5: PLCB leads to IP3 (D-myo-Inositol 1, 4, 5-trisphosphate).
Step 6: IP3 activates ITPR (ITPR1, ITPR2, ITPR3).
Step 7: ITPR leads to Ca2+ (Calcium cation).
Step 8: Ca2+ is converted or moved to Ca2+(mito) (Calcium cation) by MCU.
Step 9: Ca2+(mito) binds MPTP (VDAC1, VDAC2, VDAC3, SLC25A4, SLC25A5, SLC25A6, SLC25A31).
Step 10: MPTP leads to CYCS.
Step 11: CYCS forms a complex with APAF1.
Step 12: APAF1 activates CASP9.
Step 13: CASP9 activates CASP3.

## Variants
351v1 (APP*)  APP mutation

## Metabolites
Beta-amyloid protein 42 (C16515)
Beta-amyloid protein 40 (C16514)
D-myo-Inositol 1,4,5-trisphosphate (C01245)
Calcium cation (C00076)
Calcium cation (C00076)

## Genes
APP; amyloid beta precursor protein (GeneID 351)
GRM5; glutamate metabotropic receptor 5 (GeneID 2915)
GNAQ; G protein subunit alpha q (GeneID 2776)
PLCB1; phospholipase C beta 1 (GeneID 23236)
PLCB2; phospholipase C beta 2 (GeneID 5330)
PLCB3; phospholipase C beta 3 (GeneID 5331)
PLCB4; phospholipase C beta 4 (GeneID 5332)
ITPR1; inositol 1,4,5-trisphosphate receptor type 1 (GeneID 3708)
ITPR2; inositol 1,4,5-trisphosphate receptor type 2 (GeneID 3709)
ITPR3; inositol 1,4,5-trisphosphate receptor type 3 (GeneID 3710)
MCU; mitochondrial calcium uniporter (GeneID 90550)
VDAC1; voltage dependent anion channel 1 (GeneID 7416)
VDAC2; voltage dependent anion channel 2 (GeneID 7417)
VDAC3; voltage dependent anion channel 3 (GeneID 7419)
SLC25A4; solute carrier family 25 member 4 (GeneID 291)
SLC25A5; solute carrier family 25 member 5 (GeneID 292)
SLC25A6; solute carrier family 25 member 6 (GeneID 293)
SLC25A31; solute carrier family 25 member 31 (GeneID 83447)
CYCS; cytochrome c, somatic (GeneID 54205)
APAF1; apoptotic peptidase activating factor 1 (GeneID 317)
CASP9; caspase 9 (GeneID 842)
CASP3; caspase 3 (GeneID 836)

Name of this network: Mutation-caused aberrant Abeta to mGluR5-Ca2+ -apoptotic pathway
KEGG network element N01002, Homo sapiens
Type: Variant

## Network maps
Alzheimer disease (nt06460)
Pathways of neurodegeneration (nt06466)

## Pathways
Alzheimer disease (hsa05010)

## Diseases
Alzheimer disease (H00056)

## References
Kim DI et al. Relationship Between beta-Amyloid and Mitochondrial Dynamics. Cell Mol Neurobiol 37:955-968 (2017) doi:10.1007/s10571-016-0434-4
Popugaeva E et al. Dysregulation of Intracellular Calcium Signaling in Alzheimer's Disease. Antioxid Redox Signal 29:1176-1188 (2018) doi:10.1089/ars.2018.7506
